Organism: Mus musculus

Ligands in cell-cell communication lists:
1. Adenosine: listed by MEBOCOST; metabolite transporter
2. Cytidine: listed by MEBOCOST; metabolite transporter
3. Guanosine: listed by MEBOCOST; metabolite transporter
4. Inosine: listed by MEBOCOST; metabolite transporter
5. Thymidine: listed by MEBOCOST; metabolite transporter
6. Uridine: listed by MEBOCOST; metabolite transporter

Receptor: Slc29a1
Protein name: Equilibrative nucleoside transporter 1